A KEGG ortholog group

[Reactions catalysed]
- Chloroacetic acid + H2O <=> Glycolate + Hydrochloric acid (R05287)

[Pathways]
- Chlorocyclohexane and chlorobenzene degradation (map00361)
- Chloroalkane and chloroalkene degradation (map00625)
- Metabolic pathways (map01100)
- Microbial metabolism in diverse environments (map01120)

[Functional classification]
- Enzymes > 3. Hydrolases > 3.8  Acting on halide bonds > 3.8.1  In carbon-halide compounds > 3.8.1.3  this ortholog

Name of this ortholog: haloacetate dehalogenase
KEGG ortholog K01561
Symbol: dehH
EC: 3.8.1.3

[Genes in model organisms]
- Pseudomonas aeruginosa PAO1: PA2086

[Cross-references]
- COG: COG0596
- GO: 0018785

[References]
- Kawasaki H et al. Lack of homology between two haloacetate dehalogenase genes encoded on a plasmid from Moraxella sp. strain B. J Gen Microbiol 138:1317-23 (1992) PMID:1512562
